Organism: Homo sapiens
Source: CollecTRI2
Regulator class: DNA-binding transcription factor
Content: signed links from curated resources and from text mining of abstracts (ExTRI2); counts in brackets are statements of an increase or a decrease

Activated targets (20):
- ACTA2 (actin alpha 2, smooth muscle): ExTRI2; PMID 32708589
- MMP2 (matrix metallopeptidase 2): ExTRI2 (3 up, 0 down); PMID 29750994, 32335775
- TF (transferrin): GEREDB; PMID 15831523
- TGFB2 (transforming growth factor beta 2): ExTRI2; PMID 25332192
- ACTA1 (actin alpha 1, skeletal muscle): ExTRI2; PMID 32708589
- DCN (decorin): ExTRI2; PMID 21988170, 29644940
- COL2A1 (collagen type II alpha 1 chain): ExTRI2, GOA (2 up, 0 down); PMID 19828133, 24058692
- EFNA2 (ephrin A2): ExTRI2 (2 up, 0 down); PMID 33892176
- COL1A2 (collagen type I alpha 2 chain): TFactS; PMID 19828133
- SRPRB (SRP receptor subunit beta): ExTRI2; PMID 23034159
- ACAN (aggrecan): GEREDB; PMID 9368062
- GLS (glutaminase): ExTRI2 (5 up, 0 down); PMID 35563778
- SHBG (sex hormone binding globulin): GEREDB; PMID 15831523
- TNC (tenascin C): ExTRI2 (2 up, 0 down); PMID 32335775, 29644940
- BMP4 (bone morphogenetic protein 4): ExTRI2 (2 up, 0 down); PMID 20059955, 24058692, 22474292
- FN1 (fibronectin 1): ExTRI2 (4 up, 0 down); PMID 27324126, 36200607, 32335775
- TNMD (tenomodulin): ExTRI2, GEREDB (8 up, 0 down); PMID 16876153, 34150754, 29453333, 26289033, 32335775, 28327634, 21988170, 33966129
- COL1A1 (collagen type I alpha 1 chain): ExTRI2, GEREDB (2 up, 0 down); PMID 17430895
- CSF3 (colony stimulating factor 3): ExTRI2; PMID 25576039
- SPP1 (secreted phosphoprotein 1): GEREDB; PMID 9368062

Repressed targets (6):
- COL11A1 (collagen type XI alpha 1 chain): ExTRI2; PMID 32950601
- IGHMBP2 (immunoglobulin mu DNA binding protein 2): ExTRI2; PMID 22474292
- ADAMTSL2 (ADAMTS like 2): ExTRI2; PMID 33288795, 30738849
- PPARGC1A (PPARG coactivator 1 alpha): ExTRI2; PMID 29507095
- BGLAP (bone gamma-carboxyglutamate protein): ExTRI2; PMID 25670797
- SOX9 (SRY-box transcription factor 9): ExTRI2 (1 up, 1 down); PMID 37780832, 24058692, 29507095

Targets with no sign in the literature, given a positive sign by the database's default rules (8):
- BOP1 (BOP1 ribosomal biogenesis factor): ExTRI2; PMID 19996321
- FMOD (fibromodulin): ExTRI2; PMID 34150754, 33288795, 21988170
- HTRA3 (HtrA serine peptidase 3): ExTRI2; PMID 34150754
- KERA (keratocan): ExTRI2; PMID 34150754
- POSTN (periostin): ExTRI2; PMID 36200607
- SMN1 (survival of motor neuron 1, telomeric): NTNU Curated; PMID 22474292
- SSC5D (scavenger receptor cysteine rich family member with 5 domains): ExTRI2; PMID 34150754
- ZNF185 (zinc finger protein 185 with LIM domain): ExTRI2; PMID 34150754

Regulator: SCX (scleraxis bHLH transcription factor)
